SHANK3 pathway involved in Phelan-McDermid syndrome
Organism: Homo sapiens. WikiPathways WP5566.
Classified as: Phelan-McDermid syndrome; disease pathway

This pathway shows the molecular pathway around the SHANK3 gene. Mutations in SHANK3 can cause Phelan-McDermid syndrome.

Interactions:
- glutamate binds GRIN2B:GRIN1 complex (PMID 29887499)
- ih - current stimulates HCN1
- ADGRL1 binds SHANK3 (proven in rodent brain; PMID 10964907)
- SHANK3 binds GRIA2:GRIA1 complex (stimulated by ARHGAP44; PMID 37210067, 23739967)
- SHANK3 stimulates HCN1 (PMID 29427308)
- SHANK3 binds CAMK2A (PMID 33235361)
- SHANK3 binds HOMER1 (PMID 34788607)
- SHANK3 binds DLGAP1 (PMID 10527873)
- SHANK3 binds LZTS3 (PMID 27252646)
- SHANK3 binds RAP1A (in mice neurons; PMID 31879129)
- SHANK3 binds HRAS (PMID 31879129.)
- SHANK3 binds SPTAN1 (rat brain; PMID 11509555)
- SHANK3 binds CTNND2 (PMID 33115499.)
- SHANK3 binds DBNL (PMID 18829961)
- SHANK3 binds SHARPIN (rat brain; PMID 11178875)
- SHANK3 binds ARHGEF7 (PMID 12626503)
- SHANK3 binds ABI1 (PMID 17304222)
- SHANK3 binds CTTN (corticol and hypocampus rat neurons; PMID 10433268)
- HOMER1 binds GRM5:GRM1 complex (PMID 10433269)
- HOMER1 binds ITPR1 (PMID 9808459)
- DLGAP1 binds PSD-95 (DLG4) (PMID 34331007)
- PSD-95 (DLG4) binds GRIN2B (PMID 7569905)
- GRIN2B binds CAMK2A (PMID 33235361., 24734203, 11459059)
- LZTS3 binds SPAAR (PMID 27252646)
- SPAAR inhibits RAP1A (PMID 27252646.)
- RAP1A stimulates long-term depression (PMID 32130888)
- HRAS stimulates long term potentiation (PMID 32130888)
- SPTAN1 binds ACTB (PMID 2642000)
- ACTB stimulates dendritic spine plasticity
- CTNND2 stimulates cell adhesion
- DBNL stimulates dendritic spine plasticity
- SHARPIN inhibits ITGB1 (PMID 11178875)
- ITGB1 stimulates cell adhesion
- ITGB1 stimulates [NF-kB signaling]
- ARHGEF7 stimulates RAC1 (PMID 9659915)
- ABI1 stimulates dendritic spine plasticity
- CTTN binds ACTB (murine cortactin; PMID 16697006)
- Zn(2+) stimulates multimerization
- Zn(2+) binds SHANK3 (PMID 27581454)
- BAIAP2 binds PSD-95 (DLG4) (PMID 35819332)
- BAIAP2 binds SHANK3 (PMID 35819332)
- BAIAP2 binds ACTB (PMID 35819332.)
- SYNGAP1 inhibits RAP1A
- SYNGAP1 inhibits HRAS (PMID 31879129.)
- CDC42:RAC1 complex stimulates PAK1 (PMID 9659915)
- PAK1 stimulates dendritic spine plasticity
- TAB2/3 stimulates MAP3K7 (stimulated by SHARPIN; PMID 22452937)
- MAP3K7 stimulates [NF-kB signaling]

Genes and proteins (35): MAP3K7, LZTS3, CDC42, GRIN2B, ACTB, SPAAR, ARHGAP44, RAC1, BAIAP2, CTNND2, CAMK2A, GRIA2, SYNGAP1, DLGAP1, ITGB1, GRIA1, DLG4, GRIN1, ABI1, SPTAN1, SHANK3, HOMER1, SHARPIN, ARHGEF7, GRM5, HRAS, DBNL, PAK1, TAB2, RAP1A, HCN1, ADGRL1, GRM1, CTTN, ITPR1

Metabolites: glutamate (CHEBI:14321), Zn(2+) (CHEBI:29105)

Linked pathways: NF-kB signaling
References:
- Cai Q et al. (2021) CaMKIIα-driven, phosphatase-checked postsynaptic plasticity via phase separation. Cell Res. PMID 33235361.
- Yu A et al. (2018) Glutamate and Glycine Binding to the NMDA Receptor. Structure. PMID 29887499
- Kornau HC et al. (1995) Domain interaction between NMDA receptor subunits and the postsynaptic density protein PSD-95. Science. PMID 7569905
- Ross MM et al. (2023) GluA1-Shank3 interaction decreases in response to chronic neuronal depolarization. Neurosci Lett. PMID 37210067
- Arons MH et al. (2016) Shank3 Is Part of a Zinc-Sensitive Signaling System That Regulates Excitatory Synaptic Strength. J Neurosci. PMID 27581454
- Proepper C et al. (2007) Abelson interacting protein 1 (Abi-1) is essential for dendrite morphogenesis and synapse formation. EMBO J. PMID 17304222
- Chowdhury D et al. (2020) How CBP/Shank3 Guards Rap and H-Ras. Structure. PMID 32130888
- Lim S et al. (2001) Sharpin, a novel postsynaptic density protein that directly interacts with the shank family of proteins. Mol Cell Neurosci. PMID 11178875
- Hassani Nia F et al. (2020) Targeting of δ-catenin to postsynaptic sites through interaction with the Shank3 N-terminus. Mol Autism. PMID 33115499.
- Wang N et al. (2014) Active calcium/calmodulin-dependent protein kinase II (CaMKII) regulates NMDA receptor mediated postischemic long-term potentiation (i-LTP) by promoting the interaction between CaMKII and NMDA receptors in ischemia. Neural Plast. PMID 24734203
- Monteiro P (2018) Shank3 mutations and HCN channelopathy: one size does not fit all. J Physiol. PMID 29427308
- Sobue K et al. (1989) Alpha-actinins, calspectin (brain spectrin or fodrin), and actin participate in adhesion and movement of growth cones. Neuron. PMID 2642000
- Moutin E et al. (2021) Restoring glutamate receptosome dynamics at synapses rescues autism-like deficits in Shank3-deficient mice. Mol Psychiatry. PMID 34331007
- Park E et al. (2003) The Shank family of postsynaptic density proteins interacts with and promotes synaptic accumulation of the beta PIX guanine nucleotide exchange factor for Rac1 and Cdc42. J Biol Chem. PMID 12626503
- Boeckers TM et al. (1999) Proline-rich synapse-associated proteins ProSAP1 and ProSAP2 interact with synaptic proteins of the SAPAP/GKAP family. Biochem Biophys Res Commun. PMID 10527873
- Reim D et al. (2016) The Shank3 Interaction Partner ProSAPiP1 Regulates Postsynaptic SPAR Levels and the Maturation of Dendritic Spines in Hippocampal Neurons. Front Synaptic Neurosci. PMID 27252646
- Wang Z et al. (2012) SHARPIN is a key regulator of immune and inflammatory responses. J Cell Mol Med. PMID 22452937
- Raynaud F et al. (2013) Shank3-Rich2 interaction regulates AMPA receptor recycling and synaptic long-term potentiation. J Neurosci. PMID 23739967
- Cai Q et al. (2020) Shank3 Binds to and Stabilizes the Active Form of Rap1 and HRas GTPases via Its NTD-ANK Tandem with Distinct Mechanisms. Structure. PMID 31879129.
- Tu JC et al. (1999) Coupling of mGluR/Homer and PSD-95 complexes by the Shank family of postsynaptic density proteins. Neuron. PMID 10433269
- Feng Z et al. (2022) IRSp53 promotes postsynaptic density formation and actin filament bundling. J Cell Biol. PMID 35819332
- Böckers TM et al. (2001) Synaptic scaffolding proteins in rat brain. Ankyrin repeatsof the multidomain Shank protein family interact with the cytoskeletal protein alpha-fodrin. J Biol Chem. PMID 11509555
- Lin R et al. (2021) Homer1a regulates Shank3 expression and underlies behavioral vulnerability to stress in a model of Phelan-McDermid syndrome. Cell Rep. PMID 34788607
- Cai Q et al. (2020) Shank3 Binds to and Stabilizes the Active Form of Rap1 and HRas GTPases via Its NTD-ANK Tandem with Distinct Mechanisms. Structure. PMID 31879129
- Pant K et al. (2006) Cortactin binding to F-actin revealed by electron microscopy and 3D reconstruction. J Mol Biol. PMID 16697006
- Reim D et al. (2016) The Shank3 Interaction Partner ProSAPiP1 Regulates Postsynaptic SPAR Levels and the Maturation of Dendritic Spines in Hippocampal Neurons. Front Synaptic Neurosci. PMID 27252646.
- Tu JC et al. (1998) Homer binds a novel proline-rich motif and links group 1 metabotropic glutamate receptors with IP3 receptors. Neuron. PMID 9808459
- Kreienkamp HJ et al. (2000) The calcium-independent receptor for alpha-latrotoxin from human and rodent brains interacts with members of the ProSAP/SSTRIP/Shank family of multidomain proteins. J Biol Chem. PMID 10964907
- Cai Q et al. (2021) CaMKIIα-driven, phosphatase-checked postsynaptic plasticity via phase separation. Cell Res. PMID 33235361
- Feng Z et al. (2022) IRSp53 promotes postsynaptic density formation and actin filament bundling. J Cell Biol. PMID 35819332.
- Bayer KU et al. (2001) Interaction with the NMDA receptor locks CaMKII in an active conformation. Nature. PMID 11459059
- Naisbitt S et al. (1999) Shank, a novel family of postsynaptic density proteins that binds to the NMDA receptor/PSD-95/GKAP complex and cortactin. Neuron. PMID 10433268
- Haeckel A et al. (2008) The actin-binding protein Abp1 controls dendritic spine morphology and is important for spine head and synapse formation. J Neurosci. PMID 18829961
- Manser E et al. (1998) PAK kinases are directly coupled to the PIX family of nucleotide exchangefactors. Mol Cell. PMID 9659915